Possible Homo sapiens genes, matched automatically to the figure's text: ANO1, ITPR1, ITPR3, MUC5AC, NFKB1, CYBB, TLR4, MAPK3, MAPK1

Caption: TMEM16A-mediated activation of diverse inflammatory signaling pathways in distinct cells in many inflammatory diseases. TMEM16A directly interacts with IP3R and increases [Ca2+]i via IP3R-mediated Ca2+ release, thus promoting excessive mucus secretion from goblet cells in airway inflammatory diseases such as asthma, COPD, and CF. TMEM16A-mediated Ca2+ elevation activates NF-κB signaling in pancreatic acinar cells (PACs) and promotes the pathogenesis of acute pancreatitis. TMEM16A activates the NF-κB signaling pathway in endothelial cells by increasing ROS generation in ischemic stroke. TMEM16A-mediated Cl− efflux facilitates high fat diet (HFD)/TLR4-induced NF-κB activation in hepatocytes by reducing intracellular Cl− concentration, and thus contributes to the pathogenesis of steatohepatitis. TMEM16A activates the ERK1/2 signaling to promote mucus synthesis and release in goblet cells and thus is important for mucus hypersecretion in inflammatory airway diseases such as asthma. TMEM16A aggravated LPS-induced epithelial barrier dysfunction in intestinal epithelial cells by activating the ERK1/2 signaling pathway.
Paper: The diverse roles of TMEM16A Ca2+-activated Cl− channels in inflammation. Weiliang Bai, et al. J Adv Res. 2021 Nov;33:53-68. PMC8463915, F4
Pathway figure: Diverse roles of TMEM16A Ca2+-activated Cl− channels in inflammation
